MNXR170218: reaction in the MetaNetX namespace

Reaction: D-glucose 6-phosphate + an NDP-alpha-D-glucose = alpha,alpha-trehalose 6-phosphate + a ribonucleoside 5'-diphosphate
Not balanced or not checked.

The same reaction in each source database:
- Rhea 54132: a ribonucleoside 5'-diphosphate-alpha-D-glucose + D-glucose 6-phosphate = alpha,alpha-trehalose 6-phosphate + a ribonucleoside 5'-diphosphate + H(+)
